# rpoS regulon

Organism: Escherichia coli str. K-12 substr. MG1655
Source: Abasy Atlas

Activated targets (340):
- pstS (b3728), phosphate ABC transporter - periplasmic binding protein: strong evidence
- evgA (b2369), EvgA transcriptional regulator: strong evidence
- yciT (b1284), DNA-binding transcriptional regulator: strong evidence
- xapA (b2407), xanthosine phosphorylase: strong evidence
- rsmG (b3740), 16S rRNA m7G527 methyltransferase: strong evidence
- rhaS (b3905), RhaS: strong evidence
- rhaR (b3906), RhaR transcriptional activator: strong evidence
- dhaK (b1200), dihydroxyacetone kinase subunit K: weak evidence
- poxB (b0871), pyruvate oxidase monomer: strong evidence
- btuF (b0158), vitamin B12 ABC transporter - periplasmic binding protein: strong evidence
- yciZ (b4596), hypothetical protein: strong evidence
- dhaM (b1198), dihydroxyacetone kinase subunit M: weak evidence
- dhaL (b1199), dihydroxyacetone kinase subunit L: weak evidence
- dmsD (b1591), DMS reductase maturation protein: strong evidence
- dhaR (b1201), DhaR DNA-binding transcriptional dual regulator: weak evidence
- pstA (b3726), phosphate ABC transporter - membrane subunit: strong evidence
- evgS (b2370), EvgS sensory histidine kinase: strong evidence
- ariR (b1166), regulator of acid resistance, influenced by indole: strong evidence
- rseC (b2570), SoxR and σE factor regulatory protein RseC: strong evidence
- rseA (b2572), anti-sigma factor: strong evidence
- speB (b2937), SpeB: strong evidence
- aldB (b3588), aldehyde dehydrogenase B: strong evidence
- rseD, rpoE leader peptide: strong evidence
- fadL (b2344), long-chain fatty acid outer membrane porin; bacteriophage T2 receptor: strong evidence
- pcnB (b0143), poly(A) polymerase I: strong evidence
- appY (b0564), AppY DNA-binding transcriptional activator: strong evidence
- galE (b0759), UDP-glucose 4-epimerase monomer: strong evidence
- b4704, ncRNA: weak evidence
- frdA (b4154), fumarate reductase flavoprotein: strong evidence
- frdB (b4153), fumarate reductase iron-sulfur protein: strong evidence
- frdC (b4152), fumarate reductase membrane protein: strong evidence
- frdD (b4151), fumarate reductase membrane protein: strong evidence
- hchA (b1967), glyoxalase III, Hsp31 molecular chaperone: strong evidence
- fumC (b1611), fumarase C monomer: strong evidence
- csgB (b1041), curlin, minor subunit: strong evidence
- fic (b3361), stationary-phase protein with possible role in p-aminobenzoate or folate biosynthesis: strong evidence
- ompF (b0929), OmpF: strong evidence
- tktB (b2465), transketolase II: strong evidence
- ada (b2213), Ada DNA-binding transcriptional dual regulator: strong evidence
- yibQ (b3614), putative nucleoside (IDP) diphosphatase: strong evidence
- ompN (b1377), outer membrane pore protein N, non-specific: strong evidence
- katE (b1732), catalase II: strong evidence
- elaB (b2266), conserved protein: strong evidence
- hofN (b3394), protein involved in utilization of DNA as a carbon source: weak evidence
- lsrA (b1513), AI-2 ABC transporter - ATP binding subunit: weak evidence
- lsrC (b1514), Autoinducer-2 ABC transporter - membrane subunit: weak evidence
- lsrB (b1516), Autoinducer-2 ABC transporter - periplasmic binding protein: weak evidence
- osmE (b1739), osmotically inducible protein OsmE: strong evidence
- lsrD (b1515), Autoinducer-2 ABC transporter - membrane subunit: weak evidence
- lsrG (b1518), Autoinducer 2-degrading protein: weak evidence
- lsrF (b1517), predicted class I aldolase: weak evidence
- b4577, ncRNA: strong evidence
- gadE (b3512), GadE DNA-binding transcriptional activator: strong evidence
- mpl (b4233), UDP-N-acetylmuramate:L-alanyl-γ-D-glutamyl-meso-diaminoheptanedioate-D-alanine ligase/UDP-N-acetylmuramate:L-alanyl-γ-D-glutamyl-meso-diaminopimelate ligase: weak evidence
- gadA (b3517), glutamate decarboxylase A subunit: strong evidence
- b2911, ncRNA: strong evidence
- gadC (b1492), glutamic acid:4-aminobutyrate antiporter: strong evidence
- ydcV (b1443), YdcV: strong evidence
- gadB (b1493), glutamate decarboxylase B subunit: strong evidence
- gadX (b3516), GadX DNA-binding transcriptional dual regulator: strong evidence
- yhiD (b3508), predicted Mg(2+) transport ATPase: strong evidence
- ybaS (b0485), glutaminase: strong evidence
- osmY (b4376), hyperosmotically inducible periplasmic protein: strong evidence
- gadW (b3515), GadW DNA-binding transcriptional dual regulator: strong evidence
- pfkB (b1723), 6-phosphofructokinase-2 monomer: strong evidence
- pfkA (b3916), 6-phosphofructokinase-1 monomer: strong evidence
- crr (b2417), Enzyme IIAGlc; Crr: strong evidence
- pstC (b3727), phosphate ABC transporter - membrane subunit: strong evidence
- ydbK (b1378), pyruvate:flavodoxin oxidoreductase: strong evidence
- dps (b0812), stationary phase nucleoid protein that sequesters iron and protects DNA from damage: strong evidence
- ddpF (b1483), YddO: weak evidence
- ftsA (b0094), essential cell division protein FtsA: strong evidence
- pstB (b3725), phosphate ABC transporter - ATP binding subunit: strong evidence
- yjcH (b4068), conserved inner membrane protein: strong evidence
- yciE (b1257), conserved protein: weak evidence
- mtnN (b0159), 5'-methylthioadenosine/S-adenosylhomocysteine nucleosidase: strong evidence
- wrbA (b1004), NAD(P)H:quinone oxidoreductase: strong evidence
- csrA (b2696), carbon storage regulator; pleiotropic regulatory protein for carbon source metabolism: strong evidence
- ymgC (b1167), protein involved in biofilm formation: strong evidence
- araF (b1901), arabinose ABC transporter - periplasmic binding protein: strong evidence
- folK (b0142), 6-hydroxymethyl-7,8-dihydropterin pyrophosphokinase: strong evidence
- ftsQ (b0093), essential cell division protein FtsQ: strong evidence
- ycgZ (b1164), predicted protein: strong evidence
- yadS (b0157), conserved inner membrane protein: strong evidence
- araH (b4460), arabinose ABC transporter - membrane subunit: strong evidence
- yccJ (b1003), predicted protein: strong evidence
- yadV (b0140), probable pilin chaperone similar to PapD: strong evidence
- ftsZ (b0095), essential cell division protein FtsZ: strong evidence
- gyrB (b3699), DNA gyrase, subunit B: strong evidence
- hdfR (b4480), HdfR DNA-binding transcriptional dual regulator: weak evidence
- yeiL (b2163), YeiL DNA-binding transcriptional activator: strong evidence
- nhaR (b0020), NhaR transcriptional activator: strong evidence
- sdsN, ncRNA: strong evidence
- proX (b2679), glycine betaine / proline ABC transporter - periplasmic binding protein: strong evidence
- proW (b2678), glycine betaine / proline ABC transporter - membrane subunit: strong evidence
- proV (b2677), glycine betaine / proline ABC transporter - ATP binding subunit: strong evidence
- ldcC (b0186), LdcC: weak evidence
- proP (b4111), ProP: strong evidence
- nhaA (b0019), NhaA: strong evidence
- envC (b3613), EnvC divisome associated factor, activator of peptidoglycan hydrolases: strong evidence
- luxS (b2687), S-ribosylhomocysteine lyase: strong evidence
- speG (b1584), SpeG: strong evidence
- ecnB (b4411), entericidin B: strong evidence
- ilvY (b3773), IlvY DNA-binding transcriptional dual regulator: strong evidence
- ybiI (b0803), conserved protein: strong evidence
- gadF, ncRNA: strong evidence
- btsT, pyruvate:H(+) symporter: strong evidence
- gapA (b1779), glyceraldehyde 3-phosphate dehydrogenase-A monomer: strong evidence
- rraA (b3929), ribonuclease E inhibitor protein: strong evidence
- ligA (b2411), DNA ligase: strong evidence
- aidB (b4187), AidB: strong evidence
- appC (b0978), cytochrome bd-II terminal oxidase subunit I: weak evidence
- puuP (b1296), putrescine:H+ symporter PuuP: strong evidence
- speC (b2965), ornithine decarboxylase, biosynthetic: weak evidence
- hdeB (b3509), acid stress chaperone: strong evidence
- cbpA (b1000), CbpA monomer: strong evidence
- murP (b2429), N-acetylmuramic acid PTS permease / anhydro-N-acetylmuramic acid permease: strong evidence
- murQ (b2428), N-acetylmuramic acid 6-phosphate etherase: strong evidence
- cbpM (b0999), chaperone modulator protein CbpM: strong evidence
- dgcC, diguanylate cyclase DgcC: strong evidence
- ybaT (b0486), YbaT APC transporter: strong evidence
- gor (b3500), glutathione reductase (NADPH): weak evidence
- treA (b1197), periplasmic trehalase: strong evidence
- asr (b1597), acid shock protein: strong evidence
- ybjP (b0865), predicted lipoprotein: strong evidence
- gabP (b2663), 4-aminobutyrate:H+ symporter: strong evidence
- sdhX, ncRNA: strong evidence
- murR (b2427), MurR: strong evidence
- cpxR (b3912), CpxR transcriptional dual regulator: weak evidence
- glgA (b3429), glycogen synthase: strong evidence
- hdeD (b3511), acid-resistance membrane protein: strong evidence
- ymbA (b0952), conserved protein: strong evidence
- hdeA (b3510), acid-resistance protein, possible chaperone: strong evidence
- yddG (b1473), aromatic amino acid exporter: strong evidence
- hyaC (b0974), hydrogenase 1, b-type cytochrome subunit: strong evidence
- yehX (b2129), YehX: strong evidence
- rpoH (b3461), RNA polymerase, sigma 32 (sigma H) factor: strong evidence
- cpxA (b3911), CpxA sensory histidine kinase: weak evidence
- blr (b4409), β-lactam resistance protein: strong evidence
- bolA (b0435), BolA DNA-binding transcriptional dual regulator: strong evidence
- sra (b1480), 30S ribosomal subunit protein S22: strong evidence
- oxyR (b3961), OxyR DNA-binding transcriptional dual regulator: strong evidence
- b4459, ncRNA: strong evidence
- msyB (b1051), acidic protein that suppresses heat sensitivity of a secY mutant: strong evidence
- recF (b3700), ssDNA and dsDNA binding,  ATP binding: strong evidence
- b4452, ncRNA: strong evidence
- araG (b1900), arabinose ABC transporter -  ATP binding subunit: strong evidence
- acs (b4069), acetyl-CoA synthetase (AMP-forming): strong evidence
- sodC (b1646), superoxide dismutase (Cu-Zn): strong evidence
- metK (b2942), methionine adenosyltransferase: strong evidence
- patD (b1444), γ-aminobutyraldehyde dehydrogenase: strong evidence
- lhgD, L-2-hydroxyglutarate dehydrogenase: strong evidence
- yabI (b0065), conserved inner membrane protein: strong evidence
- gltB (b3212), glutamate synthase, large subunit: strong evidence
- gltD (b3213), glutamate synthase, small subunit: strong evidence
- blc (b4149), Blc outer membrane lipoprotein (lipocalin): strong evidence
- gltF (b3214), periplasmic protein: strong evidence
- artQ (b0862), L-arginine ABC transporter - membrane subunit: strong evidence
- artP (b0864), L-arginine ABC transporter - ATP binding subunit: strong evidence
- htrE (b0139), putative outer membrane usher protein: strong evidence
- ydcS (b1440), YdcS: strong evidence
- rpoE (b2573), RNA polymerase, sigma 24 (sigma E) factor: strong evidence
- baeR (b2079), BaeR transcriptional regulator: weak evidence
- appX (b4592), small outer membrane protein: weak evidence
- yggE (b2922), conserved protein: strong evidence
- astA (b1747), arginine succinyltransferase: strong evidence
- astB (b1745), N-succinylarginine dihydrolase: strong evidence
- astC (b1748), succinylornithine transaminase: strong evidence
- astD (b1746), aldehyde dehydrogenase: strong evidence
- astE (b1744), succinylglutamate desuccinylase: strong evidence
- pgi (b4025), glucose-6-phosphate isomerase: strong evidence
- dkgB (b0207), methylglyoxal reductase/4-nitrobenzaldehyde reductase/2,5-diketo-D-gluconate reductase: weak evidence
- sohB (b1272), predicted inner membrane peptidase: weak evidence
- puuB (b1301), γ-glutamylputrescine oxidase: strong evidence
- dkgA (b3012), methylglyoxal reductase/isobutyraldehyde reductase/β-keto ester reductase/2,5-diketo-D-gluconate reductase: strong evidence
- ddpC (b1485), YddQ: weak evidence
- pabA (b3360), PabA: strong evidence
- artI (b0863), periplasmic binding protein ArtI: strong evidence
- insI1 (b0256), IS30 transposase: strong evidence
- ppx (b2502), exopolyphosphatase monomer: strong evidence
- artM (b0861), L-arginine ABC transporter - membrane subunit: strong evidence
- uspB (b3494), predicted universal stress (ethanol tolerance) protein B: strong evidence
- appA (b0980), AppA: weak evidence
- baeS (b2078), BaeS sensory histidine kinase: weak evidence
- b4587, pseudo: strong evidence
- yehY (b2130), YehY: strong evidence
- dinB (b0231), DNA polymerase IV (Y-family DNA polymerase; translesion DNA synthesis): weak evidence
- mutS (b2733), MutS: strong evidence
- ybgA (b0707), conserved protein: strong evidence
- pykF (b1676), pyruvate kinase I monomer: strong evidence
- yhjG (b3524), predicted outer membrane biogenesis protein: strong evidence
- fbaB (b2097), fructose bisphosphate aldolase monomer: strong evidence
- fbaA (b2925), fructose bisphosphate aldolase monomer: strong evidence
- ynfH (b1590), oxidoreductase, predicted membrane anchor subunit: strong evidence
- ynfG (b1589), oxidoreductase, predicted Fe-S subunit: strong evidence
- ynfF (b1588), oxidoreductase subunit: strong evidence
- ynfE (b1587), oxidoreductase subunit: strong evidence
- ravA (b3746), regulatory ATPase: strong evidence
- ynfB (b1583), predicted protein: strong evidence
- pykA (b1854), pyruvate kinase II monomer: strong evidence
- insCD5: strong evidence
- tpiA (b3919), triose phosphate isomerase monomer: strong evidence
- ygfA (b2912), 5-formyltetrahydrofolate cyclo-ligase: strong evidence
- phoU (b3724), negative regulator of the pho regulon: strong evidence
- insC5 (b3044), IS2 insertion element repressor InsA: strong evidence
- idlP, iraD leader peptide: strong evidence
- rsd (b3995), regulator of σ70 (σD), stationary phase protein: strong evidence
- puuC (b1300), γ-glutamyl-γ-aminobutyraldehyde dehydrogenase: strong evidence
- puuA (b1297), glutamate-putrescine ligase: strong evidence
- hmp (b2552), nitric oxide dioxygenase: strong evidence
- hofO (b3393), protein involved in utilization of DNA as a carbon source: weak evidence
- puuD (b1298), γ-glutamyl-γ-aminobutyrate hydrolase: strong evidence
- puuE (b1302), 4-aminobutyrate aminotransferase: strong evidence
- mdtC (b2076), MdtABC-TolC multidrug efflux system - membrane subunit: weak evidence
- mdtB (b2075), MdtABC-TolC multidrug efflux system - membrane subunit: weak evidence
- mdtA (b2074), MdtABC-TolC multidrug efflux transport system - putative membrane fusion protein: weak evidence
- yafO (b0233), ribosome-dependent mRNA interferase, toxin of the YafO-YafN toxin-antitoxin system: weak evidence
- mdtF (b3514), MdtEF-TolC multidrug efflux transport system - permease subunit: strong evidence
- mdtE (b3513), MdtEF-TolC multidrug efflux transport system - membrane fusion protein: strong evidence
- yffP (b2447), CPZ-55 prophage; predicted protein: strong evidence
- ihfA (b1712), integration host factor (IHF), α subunit: strong evidence
- znuA (b1857), Zn2+ ABC transporter - periplasmic binding protein: weak evidence
- cfa (b1661), cyclopropane fatty acyl phospholipid synthase: strong evidence
- mlrA (b2127), MlrA DNA binding transcriptional activator: strong evidence
- pphA (b1838), protein phosphatase 1 modulates phosphoproteins, signals protein misfolding: strong evidence
- glgP (b3428), GlgP: strong evidence
- b4438, ncRNA: strong evidence
- b4439, ncRNA: strong evidence
- appB (b0979), cytochrome bd-II terminal oxidase subunit II: weak evidence
- osmF (b2131), OsmF: strong evidence
- ymiC, protein YmiC: strong evidence
- b4433, ncRNA: strong evidence
- ihfB (b0912), integration host factor (IHF), β subunit: strong evidence
- mglC (b2148), galactose ABC transporter - membrane subunit: weak evidence
- yffO (b2446), CPZ-55 prophage; predicted protein: strong evidence
- puuR (b1299), PuuR DNA-binding transcriptional repressor: strong evidence
- glaH, glutarate dioxygenase GlaH: strong evidence
- glgS (b3049), surface composition regulator: strong evidence
- yqiH (b3047), predicted periplasmic pilin chaperone: strong evidence
- yiaG (b3555), predicted transcriptional regulator: strong evidence
- ymjE, protein YmjE: strong evidence
- csgG (b1037), curli secretion channel: strong evidence
- csgF (b1038), curli assembly component: strong evidence
- csgE (b1039), curli transport specificity factor: strong evidence
- csgD (b1040), CsgD DNA-binding transcriptional dual regulator: strong evidence
- csgC (b1043), putative curli production protein: strong evidence
- pdeR, cyclic di-GMP phosphodiesterase PdeR: strong evidence
- csgA (b1042), curlin, major subunit: strong evidence
- dnaN (b3701), DnaN: strong evidence
- mnmG (b3741), protein involved in modification of U34 in tRNA: strong evidence
- mdtD (b2077), predicted transport protein MdtD: weak evidence
- glgC (b3430), GlgC: strong evidence
- hyaE (b0976), protein involved in quality control of HyaA: strong evidence
- actP (b4067), acetate/glycolate:cation symporter: strong evidence
- pdhR (b0113), PdhR DNA-binding transcriptional dual regulator: strong evidence
- osmC (b1482), osmotically inducible peroxidase OsmC: strong evidence
- insD5 (b3045), IS2 insertion element protein InsB: strong evidence
- tolC (b3035), TolC monomer: strong evidence
- galM (b0756), galactose-1-epimerase: strong evidence
- osmB (b1283), OsmB osmotically inducible lipoprotein: strong evidence
- iraD (b4326), inhibitor of σS proteolysis: strong evidence
- rseB (b2571): strong evidence
- pqiB (b0951), paraquat-inducible protein B: strong evidence
- tam (b1519), trans-aconitate 2-methyltransferase: strong evidence
- ymgA (b1165), protein involved in biofilm formation: strong evidence
- pqiA (b0950), paraquat-inducible protein A: strong evidence
- viaA (b3745), stimulator of RavA ATPase activity: strong evidence
- ygiC (b3038), predicted enzyme with ATPase activity: strong evidence
- patA (b3073), putrescine aminotransferase: strong evidence
- mglB (b2150), galactose ABC transporter - periplasmic binding protein: weak evidence
- gpmA (b0755), 2,3-bisphosphoglycerate-dependent phosphoglycerate mutase monomer: strong evidence
- ddpX (b1488), D-Ala-D-Ala dipeptidase: weak evidence
- yciG (b1259), predicted protein: weak evidence
- glk (b2388), glucokinase/glucokinase: strong evidence
- gpmI (b3612), 2,3-bisphosphoglycerate-independent phosphoglycerate mutase: strong evidence
- aceF (b0115), AceF: strong evidence
- aceE (b0114), subunit of E1p component of pyruvate dehydrogenase complex: strong evidence
- eno (b2779), Eno: strong evidence
- sgrT (b4662), SgrT, regulator of PtsG activity: strong evidence
- yehW (b2128), YehW: strong evidence
- bsmA (b4189), conserved protein: strong evidence
- ansP (b1453), L-asparagine transporter: strong evidence
- adhE (b1241), AdhE: strong evidence
- yihG (b3862), predicted endonuclease: strong evidence
- ddpD (b1484), YddP: weak evidence
- csiE (b2535), stationary phase inducible protein: strong evidence
- ydcT (b1441), YdcT: strong evidence
- ydcU (b1442), YdcU: strong evidence
- ddpA (b1487), YddS: weak evidence
- ddpB (b1486), YddR: weak evidence
- galK (b0757), galactokinase: strong evidence
- galT (b0758), galactose-1-phosphate uridylyltransferase: strong evidence
- narU (b1469), nitrate / nitrite transporter NarU: weak evidence
- yqiG (b3046), predicted outer membrane usher protein: strong evidence
- yciF (b1258), putative structural protein: weak evidence
- setA (b0070), sugar / lactose efflux transporter SetA: strong evidence
- ygiB (b3037), conserved outer membrane protein: strong evidence
- gabT (b2662), 4-aminobutyrate aminotransferase monomer: strong evidence
- pgk (b2926), phosphoglycerate kinase: strong evidence
- alkB (b2212), AlkB repair system for alkylated DNA and RNA: strong evidence
- ytfK (b4217), conserved protein: strong evidence
- yhfG (b3362), predicted protein: strong evidence
- otsA (b1896), trehalose-6-phosphate synthase: strong evidence
- ydhY (b1674), predicted 4Fe-4S ferredoxin-type protein: strong evidence
- ydhX (b1671), predicted 4Fe-4S ferredoxin-type protein: strong evidence
- talA (b2464), transaldolase A: strong evidence
- otsB (b1897), trehalose-6-phosphate phosphatase: strong evidence
- alkA (b2068), 3-methyl-adenine DNA glycosylase II, inducible: strong evidence
- xapB (b2406), xanthosine:H+ symporter XapB: strong evidence
- phr (b0708), deoxyribodipyrimidine photolyase (photoreactivation): strong evidence
- gabD (b2661), succinate-semialdehyde dehydrogenase (NADP(+)) GabD: strong evidence
- treF (b3519), cytoplasmic trehalase: strong evidence
- ydhW (b1672), predicted protein: strong evidence
- ydhV (b1673), predicted oxidoreductase: strong evidence
- ydhU (b1670), predicted cytochrome: strong evidence
- ydhT (b1669), conserved protein: strong evidence
- hyaB (b0973), hydrogenase 1, large subunit: strong evidence
- mglA (b2149), galactose ABC transporter - ATP binding subunit: weak evidence
- yafN (b0232), antitoxin of the YafO-YafN toxin-antitoxin system: weak evidence
- hyaA (b0972), hydrogenase 1, small subunit: strong evidence
- hyaF (b0977), protein involved in nickel incorporation into hydrogenase 1 proteins: strong evidence
- hofM (b3395), protein involved in utilization of DNA as a carbon source: weak evidence
- hyaD (b0975), protein involved in processing of HyaA and HyaB proteins: strong evidence
- rssA (b1234), conserved protein: strong evidence
- acnA (b1276), aconitate hydratase 1: strong evidence
- yhiM (b3491), inner membrane protein with a role in acid resistance: weak evidence
- rssB (b1235), regulator of RpoS: strong evidence
- sucA (b0726), subunit of E1(0) component of 2-oxoglutarate dehydrogenase: strong evidence
- xthA (b1749), exonuclease III: strong evidence
- sucC (b0728), succinyl-CoA synthetase, β subunit: strong evidence
- sucB (b0727), SucB: strong evidence
- sucD (b0729), succinyl-CoA synthetase, α subunit: strong evidence
- ppk (b2501), Ppk: strong evidence
- topA (b1274), DNA topoisomerase I: strong evidence
- epd (b2927), Epd: strong evidence
- lpd (b0116), E3 monomer: strong evidence
- yafP (b0234), predicted acyltransferase with acyl-CoA N-acyltransferase domain: weak evidence
- hofP (b3392), protein involved in utilization of DNA as a carbon source: weak evidence
- ydbD (b1407), protein involved in detoxification of methylglyoxal: weak evidence
- yqiI (b3048), protein involved in detoxification of methylglyoxal: strong evidence

Regulator gene: b2741, RNA polymerase sigma factor RpoS
